Diglucosyl-diacylglycerol biosynthesis in Bacillus cereus (strain AH820)

Class: Glycolipid metabolism

Member: Processive diacylglycerol beta-glucosyltransferase, gene ugtP (BCAH820_0492), UniProt B7JNE4, EC 2.4.1.315
  a 1,2-diacyl-3-O-(beta-D-glucopyranosyl)-sn-glycerol + UDP-alpha-D-glucose = a 1,2-diacyl-3-O-(beta-D-Glc-(1->6)-beta-D-Glc)-sn-glycerol + UDP + H(+) [RHEA:39031]
  a 1,2-diacyl-3-O-(beta-D-Glc-(1->6)-beta-D-Glc)-sn-glycerol + UDP-alpha-D-glucose = a 1,2-diacyl-3-O-(beta-D-Glc-(1->6)-beta-D-Glc-(1->6)-beta-D-Glc)-sn-glycerol + UDP + H(+) [RHEA:39027]
  a 1,2-diacyl-sn-glycerol + UDP-alpha-D-glucose = a 1,2-diacyl-3-O-(beta-D-glucopyranosyl)-sn-glycerol + UDP + H(+) [RHEA:17285]
  Location: Cell membrane
  Evidence for the pathway: by sequence model
